L-lysine biosynthesis via DAP pathway in Bifidobacterium longum subsp. infantis (strain ATCC 15697 / DSM 20088 / JCM 1222 / NCTC 11817 / S12)

Class: Amino-acid biosynthesis

Sub-pathway: (S)-tetrahydrodipicolinate from L-aspartate
Step 4 of 4: 4-hydroxy-tetrahydrodipicolinate reductase, gene dapB (Blon_2035), UniProt B7GUF6, EC 1.17.1.8
  (S)-2,3,4,5-tetrahydrodipicolinate + NAD(+) + H2O = (2S,4S)-4-hydroxy-2,3,4,5-tetrahydrodipicolinate + NADH + H(+) [RHEA:35323]
  (S)-2,3,4,5-tetrahydrodipicolinate + NADP(+) + H2O = (2S,4S)-4-hydroxy-2,3,4,5-tetrahydrodipicolinate + NADPH + H(+) [RHEA:35331]
  Location: Cytoplasm
  Function: Catalyzes the conversion of 4-hydroxy-tetrahydrodipicolinate (HTPA) to tetrahydrodipicolinate.
  Evidence for the pathway: by sequence model
